EC 3.2.1.10, oligo-1,6-glucosidase (SABIO-RK enzyme)
Other names: oligosaccharide 6-alpha-glucohydrolase; limit dextrinase (erroneous); isomaltase; sucrase-isomaltase; exo-oligo-1,6-glucosidase; dextrin 6alpha-glucanohydrolase; alpha-limit dextrinase; dextrin 6-glucanohydrolase; oligosaccharide alpha-1,6-glucohydrolase
Class: Hydrolases > Glycosidases > Hydrolysing O-glycosyl compounds

Reactions measured:
- H2O + Maltose <-> 2 alpha-D-Glucose
- H2O + Isomaltose <-> 2 alpha-D-Glucose
- H2O + Dextrin <-> alpha-D-Glucose + Dextrin
- H2O + p-Nitrophenyl-alpha-D-glucoside <-> alpha-D-Glucose + p-Nitrophenol